Ortholog: Hafunaviridae ERCC4-type nuclease
KEGG ortholog K27432

[Functional classification]
- KEGG Orthology (KO) > Not Included in Pathway or Brite > Unclassified: genetic information processing > Viral proteins
